fank1 (ZFIN:ZDB-GENE-130613-3)
GO-CAM causal activity model. Organism: Danio rerio.

Other statements:
- fank1 (located in nucleus) [direct assay: PMID 25139857]